A compound

[Properties]
  Formula: C5H13O8P
  Exact mass: 232.0348
  Mol weight: 232.13

[Reactions]
  this compound + NAD+ <=> D-Xylulose 5-phosphate + NADH + H+ (R09544, EC 1.1.1.301)

This compound is D-Arabinitol 1-phosphate.
KEGG compound C19674
Also called: D-Arabitol 1-phosphate

[Cross-references]
  PubChem: 135626142
